A drug

Properties:
* Formula: C9H11NO3
* Exact mass: 181.0739
* Mol weight: 181.19

Efficacy:
* Supplement (this drug)

Name of this drug: Tyrosine (USP/INN)
KEGG drug D00022
Also called: L-Tyrosine (JP18)

Classification:
* Drugs listed in the Japanese Pharmacopoeia > Chemicals

Comment:
* Same as: C00082

Cross-references:
* CAS: 60-18-4
* PubChem: 7847090
* PDB-CCD: TYR[PDBj]
* LigandBox: D00022
* NIKKAJI: J9.173A
